# SLX4IP
Organism: Homo sapiens
Identifier: Q5VYV7
Protein name: Protein SLX4IP

Regulation collected from pathway and interaction resources:
1. E2F4 (Transcription factor E2F4) regulates transcription of SLX4IP [HTRIdb; PMID 17531812]
2. FOXP3 (Forkhead box protein P3) regulates transcription of SLX4IP [HTRIdb; PMID 20554955]

Intercellular roles and location: intracellular